Left side:
- D-glucose 6-sulfate [D-glucopyranose 6-sulfate(1−)]: CHEBI:145427; formula C6H11O9S, charge -1; SMILES O=S(=O)([O-])OC[C@H]1OC(O)[C@H](O)[C@@H](O)[C@@H]1O
- NADP(+) [NADP(3−)]: CHEBI:58349; formula C21H25N7O17P3, charge -3; SMILES NC(=O)c1ccc[n+]([C@@H]2O[C@H](COP(=O)([O-])OP(=O)([O-])OC[C@H]3O[C@@H](n4cnc5c(N)ncnc54)[C@H](OP(=O)([O-])[O-])[C@@H]3O)[C@@H](O)[C@H]2O)c1
Right side:
- 6-sulfo-D-glucono-1,5-lactone [6-O-sulfonato-D-glucono-1,5-lactone(1−)]: CHEBI:145424; formula C6H9O9S, charge -1; SMILES O=C1O[C@H](COS(=O)(=O)[O-])[C@@H](O)[C@H](O)[C@H]1O
- NADPH [NADPH(4−)]: CHEBI:57783; formula C21H26N7O17P3, charge -4; SMILES NC(=O)C1=CN([C@@H]2O[C@H](COP(=O)([O-])OP(=O)([O-])OC[C@H]3O[C@@H](n4cnc5c(N)ncnc54)[C@H](OP(=O)([O-])[O-])[C@@H]3O)[C@@H](O)[C@H]2O)C=CC1
- H(+) [hydron]: CHEBI:15378; formula H, charge 1; SMILES [H+]
Reaction SMILES (left to right): O=S(=O)([O-])OC[C@H]1OC(O)[C@H](O)[C@@H](O)[C@@H]1O.NC(=O)C1=CC=C[N+]([C@@H]2O[C@H](COP(=O)([O-])OP(=O)([O-])OC[C@H]3O[C@@H](N4C=NC5=C4N=CN=C5N)[C@H](OP(=O)([O-])[O-])[C@@H]3O)[C@@H](O)[C@H]2O)=C1>>O=C1O[C@H](COS(=O)(=O)[O-])[C@@H](O)[C@H](O)[C@H]1O.NC(=O)C1=CN([C@@H]2O[C@H](COP(=O)([O-])OP(=O)([O-])OC[C@H]3O[C@@H](N4C=NC5=C4N=CN=C5N)[C@H](OP(=O)([O-])[O-])[C@@H]3O)[C@@H](O)[C@H]2O)C=CC1.[H+]
Status: approved, chemically balanced.

Enzymes curated in Swiss-Prot (3 proteins, 3 organisms):
- Mus musculus (Mouse): H6pd, GDH/6PGL endoplasmic bifunctional protein (Q8CFX1; physiological direction left-to-right; experimental; PMID:12831846)
- Homo sapiens (Human): H6PD, GDH/6PGL endoplasmic bifunctional protein (O95479; physiological direction left-to-right; by similarity)
- Oryctolagus cuniculus (Rabbit): H6PD, GDH/6PGL endoplasmic bifunctional protein (P56201; physiological direction left-to-right; by similarity)

Literature: PMID:12831846

These participants make up RHEA:62080: D-glucose 6-sulfate + NADP(+) = 6-sulfo-D-glucono-1,5-lactone + NADPH + H(+)
Gene Ontology function: GO:0004090 carbonyl reductase (NADPH) activity
Specific form of: an aldopyranose + NADP(+) = aldono-1,5-lactone + NADPH + H(+) (RHEA:36587)
